Compound: Porritoxin
KEGG compound C10613

Properties:
- Formula: C17H23NO4
- Exact mass: 305.1627
- Mol weight: 305.37

Cross-references:
- CAS: 143114-82-3
- PubChem: 12796
- ChEBI: 8339
- KNApSAcK: C00002359
- NIKKAJI: J1.795.174B
